Reaction class: C1b-C1x:C2b+*-*+C1z:C1b-C1x; C1b-C1x:C2b+*-*+C1z:C1b-C1x; C1b-C2x:*-*:C1b+C2b-C1x+C2y; C1z-C1z:O2x+*-*+C1y:C1a+C1a+C1y-C1a+C1a+C1y; C2b-C1x:C1b+*-*+C1y:C2c-C1z; C2b-C1y:*-C1z:C1b+C2c-C1x+C1z; C2b-C1y:*-C1z:C1b+C2c-C1x+C1z; C2b-C1y:C1b+*+*-*+C1x+C2y:C2c-C1z; C2b-C2y:*-C1y:C1b+C2c-C2x+C1z; C2c-C1z:*-C1x:C1a+C1a+C2b-C1a+C1a+C1x; C2c-C1z:*-C1x:C1a+C1b+C2b-C1a+C1x+C1y; C2c-C1z:*-C1y:C1a+C1b+C2b-C1a+C1x+C1y; C2c-C1z:*-C1z:C1a+C1b+C2b-C1a+C1x+C1y; C2c-C1z:*-C1z:C1a+C1b+C2b-C1a+C1x+C2y; O2x-O1a:C1z-*:C1y-C1y
KEGG reaction class RC01863 (atom-type changes at the reaction centre, the different atoms and the matched atoms)

## Substrate-product pairs
- (S)-2,3-Epoxysqualene / beta-Amyrin

## Reactions
- (S)-2,3-Epoxysqualene <=> beta-Amyrin (R06469)

## Pathways
- Sesquiterpenoid and triterpenoid biosynthesis (rn00909)
- Biosynthesis of various plant secondary metabolites (rn00999)
- Metabolic pathways (rn01100)
- Biosynthesis of secondary metabolites (rn01110)

## Orthologs
- beta-amyrin synthase [EC:5.4.99.39] (K15813)
- lupeol synthase 2 [EC:5.4.99.39 5.4.99.40 5.4.99.41] (K15815)
- alpha/beta-amyrin synthase [EC:5.4.99.40 5.4.99.39] (K20658)
- delta/alpha/beta-amyrin synthase [EC:5.4.99.55 5.4.99.40 5.4.99.39] (K21928)
